Organism: Homo sapiens

Regulation collected from pathway and interaction resources:
1. SYK (Tyrosine-protein kinase SYK) activates [this gene product] [CA1, HPRD, Li2012, PhosphoPoint, Wang, phosphoELM; PMID 8617742, 10862713, 8566014]
2. ATAT1 (Alpha-tubulin N-acetyltransferase 1) activates [this gene product] [SIGNOR; PMID 29703898]
3. DPYSL2 (Dihydropyrimidinase-related protein 2) activates [this gene product] [CA1; PMID 12134159]
4. ELP1+ELP2+ELP3+ELP4+ELP5+ELP6 complex activates [this gene product] [SIGNOR; PMID 19185337]
5. FYN (Tyrosine-protein kinase Fyn) activates [this gene product] [CA1, Wang; PMID 7678277]
6. LYN (Tyrosine-protein kinase Lyn) activates [this gene product] [CA1; PMID 7678277]
7. MAP3K1 (Mitogen-activated protein kinase kinase kinase 1) acts on [this gene product] [PhosphoPoint, SPIKE; PMID 14743216]
8. MAP3K3 (Mitogen-activated protein kinase kinase kinase 3) acts on [this gene product] [PhosphoPoint, SPIKE; PMID 14743216]
9. NUMA1 (Nuclear mitotic apparatus protein 1) activates [this gene product] [SIGNOR; PMID 11956313]
10. PPP3R1 (Calcineurin subunit B type 1) inhibits [this gene product] [CA1; PMID 2987415]
11. PRKCA (Protein kinase C alpha type) acts on [this gene product] [PhosphoSite; PMID 30176291]
12. TTL (Tubulin--tyrosine ligase) inhibits [this gene product] [SIGNOR; PMID 22020298]
13. ZAP70 (Tyrosine-protein kinase ZAP-70) activates [this gene product] [CA1; PMID 8617742]
14. Signalling regulators without a cited paper, each activates [this gene product]: ESR1, TP73 [Wang]
15. FOXJ1 (Forkhead box protein J1) induces transcription of [this gene product] [SIGNOR; PMID 23822649]
16. Small molecules without a cited paper, each acts on [this gene product]: 10629256, 11354606, 13342, 138911098, 148124, 249332, 36314, 5311, 5311497, 5978, 6445540, 9854073 [CancerDrugsDB]
17. Acetylation at Lys40 by ATAT1 [SIGNOR; PMID 29703898]
18. Phosphorylation at Ser165 by PRKCA [PhosphoSite]
19. Phosphorylation at Tyr432 by SYK [KEA, Li2012; PMID 8566014]
20. Binding partners, no direction known: CLIP1 [DIP, HINT, IntAct, LMPID; PMID 17563362, 16455083, 16954346]; CYLD [HINT, SPIKE; PMID 18222923, 19893491]; DYNLL1 [CA1, Wang; PMID 10679011]; EGFR [HINT, HPRD, InnateDB, IntAct, Lit-BM-17; PMID 15657067, 16799092, 24658140, 25402006, 31980649, 24189400]; GRB2 [CA1, Wang; PMID 8910394]; GZMB [HINT, InnateDB; PMID 16495481, 17283187]; HDAC6 [BioGRID, HINT, SPIKE; PMID 12486003, 12024216, 12606581, 19344692, 19893491]; HSP90AA1 [HINT, Wang; PMID 21360678, 27291054]; JUN [HINT, Lit-BM-17; PMID 20195357, 25609649]; LTA [HINT, SPIKE; PMID 15129282, 33961781]; MAP2 [BioGRID, CA1; PMID 2777757, 7591286, 11278895]; MAP7D3 [BioGRID, HINT; PMID 24614595, 27291054]; MAPT [BioGRID, CA1, IntAct; PMID 22565157, 1421571, 30274285]; PAFAH1B1 [HPRD, Wang; PMID 9384577]; PIK3CA [CA1, Wang; PMID 8910394]; TUBB [BioGRID, HINT, HPRD, Wang; PMID 24688049, 30274285, 33961781, 15121898]; TUBB4B [HINT, Wang; PMID 35271311, 36191189]; YWHAB [DOMINO, SPIKE; PMID 15324660]; YWHAG [DOMINO, SPIKE, Wang; PMID 15324660]; YWHAZ [DOMINO, HINT, SPIKE; PMID 15324660, 27291054]

Intercellular roles and location: ecm, intracellular, intracellular intercellular related, receptor
NetPath pathways: T Cell Receptor (TCR)

Target: TUBA1A
Identifier: Q71U36
Protein name: Tubulin alpha-1A chain